# gga-miR-125b-3p

Organism: Gallus gallus
Source: miRTarBase
Content: experimentally tested microRNA to target interactions; genes are those of the organism named

Repressed targets with strong evidence (1):
- SCRT2 (scratch family transcriptional repressor 2): Luciferase reporter assay, Immunohistochemistry (IHC), qRT-PCR, In situ hybridization; PMID 32984310
